Organism: Nostoc punctiforme (strain ATCC 29133 / PCC 73102)

Sub-pathway: L-glutamate 5-semialdehyde from L-glutamate
Step 1 of 2: Glutamate 5-kinase, gene proB (Npun_F0328), UniProt B2J5U5, EC 2.7.2.11
  L-glutamate + ATP = L-glutamyl 5-phosphate + ADP [RHEA:14877]
  Location: Cytoplasm
  Function: Catalyzes the transfer of a phosphate group to glutamate to form L-glutamate 5-phosphate.
  Evidence for the pathway: by sequence model
Step 2 of 2: Gamma-glutamyl phosphate reductase, gene proA (Npun_R6463), UniProt B2IZ89, EC 1.2.1.41
  L-glutamate 5-semialdehyde + phosphate + NADP(+) = L-glutamyl 5-phosphate + NADPH + H(+) [RHEA:19541]
  Location: Cytoplasm
  Evidence for the pathway: by sequence model

Pathway: L-proline biosynthesis (amino-acid biosynthesis) in Nostoc punctiforme (strain ATCC 29133 / PCC 73102).
